acetyl-CoA:imidazole N-acetyltransferase
KEGG reaction R03621

## Equation
Acetyl-CoA + Imidazole <=> CoA + N-Acetylimidazole

## Compounds
* CoA (C00010, C21H36N7O16P3S)
* Acetyl-CoA (C00024, C23H38N7O17P3S)
* Imidazole (C01589, C3H4N2)
* N-Acetylimidazole (C02560, C5H6N2O)

## Substrate-product pairs
* CoA / Acetyl-CoA (RC00004)
* Imidazole / N-Acetylimidazole (RC00965)

## Enzymes
* imidazole N-acetyltransferase (EC 2.3.1.2)

## Cross-references
* RHEA: 15816
